Building on the backbone of CD47-based therapy in cancer: Combination strategies, mechanisms, and future perspectives
Building on the backbone of CD47-based therapy in cancer: Combination strategies, mechanisms, and future perspectives. Zi-Han Ye, et al. Acta Pharm Sin B. 2023 Apr;13(4):1467-1487. PMC10149906, F1

Combination strategies enhance macrophage phagocytosis. (A) The combination treatment enhances phagocytosis by increasing the CRT on the cell surface, or enhancing Fc–FcR interaction. Chemotherapeutic drugs or radiotherapy enhance phagocytosis by increasing the surface expression of CRT. Some of them induces the ICD of cancer cells, cause more DNA damage, activate the cGAS–STING pathway of APC and finally leading to T cell activation. Anti-CD20 antibody augments ADCP through Fc–FcR interaction after combining with anti-CD47 antibody. Moreover, the up-regulation of CD47 on cancer cells by chemotherapy, radiotherapy or anti-VEGF antibody provides the opportunities to combine the agents targeting CD47. (B) Some combination strategies enhance macrophage phagocytosis by repolarizing the macrophage phenotype from TAMs to M1-like macrophage. CIS, cisplatin; TMZ, temozolomide; AZA, azacytidine; DOX, doxorubicin; CD20 Ab, anti-CD20 antibody; HER2 Ab, anti-HER2 antibody, CBT, cabazitaxel; OV-αCD47, the oncolytic virus expressing an anti-CD47 antibody.

Text mining of the figure suggests these Homo sapiens genes: APCS, CGAS, SIRPA, LRP1, CD47
